farnesyl pyrophosphate
Homo sapiens, Comparative Toxicogenomics Database, MeSH C004808

Farnesyl pyrophosphate results in decreased activity of protein:
- MVK (PMID 9392419)

Interactions in context:
- farnesyl pyrophosphate inhibits the reaction [Lovastatin results in decreased expression of BIRC5 protein] (PMID 17472962)
- farnesyl pyrophosphate inhibits the reaction [Lovastatin results in increased activity of and results in increased cleavage of CASP3 protein] (PMID 18766339)
- farnesyl pyrophosphate inhibits the reaction [Simvastatin results in decreased expression of FOS mRNA] (PMID 16005304)
- [Lovastatin results in decreased activity of HMGCR protein] which results in decreased abundance of farnesyl pyrophosphate (PMID 17208200)
- farnesyl pyrophosphate inhibits the reaction [Simvastatin inhibits the reaction [Lipopolysaccharides results in increased activity of HRAS protein]] (PMID 18625914)
- farnesyl pyrophosphate inhibits the reaction [Simvastatin inhibits the reaction [Lipopolysaccharides results in increased localization of HRAS protein]] (PMID 18625914)
- farnesyl pyrophosphate inhibits the reaction [Simvastatin promotes the reaction [IL1B protein results in increased expression of ICAM1 protein]] (PMID 10946302)
- farnesyl pyrophosphate inhibits the reaction [Simvastatin promotes the reaction [IL1B protein results in increased expression of SELE protein]] (PMID 10946302)
- farnesyl pyrophosphate inhibits the reaction [MVK protein results in increased hydrolysis of Adenosine Triphosphate] (PMID 9392419)
- farnesyl pyrophosphate inhibits the reaction [MVK protein results in increased phosphorylation of Mevalonic Acid] (PMID 9392419)
- MVK protein mutant form results in decreased chemical synthesis of farnesyl pyrophosphate (PMID 24073415)
- farnesyl pyrophosphate inhibits the reaction [pitavastatin results in increased expression of PON1 mRNA] (PMID 15690306)
- farnesyl pyrophosphate inhibits the reaction [Simvastatin results in increased expression of PON1 mRNA] (PMID 14500290)
- farnesyl pyrophosphate inhibits the reaction [Simvastatin inhibits the reaction [Lipopolysaccharides results in increased activity of RAC1 protein]] (PMID 18625914)
- farnesyl pyrophosphate inhibits the reaction [Simvastatin inhibits the reaction [Lipopolysaccharides results in increased localization of RAC1 protein]] (PMID 18625914)
- farnesyl pyrophosphate inhibits the reaction [Simvastatin inhibits the reaction [Lipopolysaccharides results in decreased activity of RHOA protein]] (PMID 18625914)

Effects on cell and tissue processes:
- farnesyl pyrophosphate inhibits the reaction [Atorvastatin results in increased apoptotic process], in HCT116 Cells (PMID 20186482)
- farnesyl pyrophosphate inhibits the reaction [Lovastatin results in increased apoptotic process], in Ovary, Cell Line, Tumor (PMID 18766339)
- farnesyl pyrophosphate inhibits the reaction [Simvastatin results in increased apoptotic process], in Lung, Fibroblasts, Cells, Cultured (PMID 20045437)
- farnesyl pyrophosphate inhibits the reaction [Simvastatin results in increased apoptotic process], in Lung, Muscle, Smooth, Cells, Cultured (PMID 20045437)
- farnesyl pyrophosphate inhibits the reaction [cerivastatin results in decreased cell population proliferation], in Plasma Cells, Cell Line, Tumor (PMID 15705602)
- farnesyl pyrophosphate inhibits the reaction [cerivastatin results in decreased cell population proliferation], in B-Lymphocytes, Cell Line, Tumor (PMID 15705602)
- farnesyl pyrophosphate inhibits the reaction [Lovastatin results in increased protein prenylation], in Colon, Cell Line, Tumor (PMID 17472962)
